MNXR206845: reaction in the MetaNetX namespace

Reaction: 2-oxoglutarate (MNXM1368744) + N-Succinyl-L,L-2,6-diaminopimelate (MNXM729178) = (S)-2-succinylamino-6-oxoheptanedioate (MNXM1563) + 2 H(+) (MNXM1) + L-glutamate (MNXM741173)
Mass and charge balanced.
Compounds:
- 2-oxoglutarate (MNXM1368744; chebi:16810), C5H4O5, charge -2, SMILES O=C([O-])CCC(=O)C(=O)[O-]
- N-Succinyl-L,L-2,6-diaminopimelate (MNXM729178; chebi:165894), C11H18N2O7, charge 0, SMILES NC(CCC[C@H](NC(=O)CCC(=O)O)C(=O)O)C(=O)O
- (S)-2-succinylamino-6-oxoheptanedioate (MNXM1563; chebi:15685), C11H12NO8, charge -3, SMILES O=C([O-])CCC(=O)N[C@@H](CCCC(=O)C(=O)[O-])C(=O)[O-]
- H(+) (MNXM1; mnx:PROTON), H, charge 1, SMILES [H+]
- L-glutamate (MNXM741173; chebi:29985), C5H8NO4, charge -1, SMILES [NH3+][C@@H](CCC(=O)[O-])C(=O)[O-]

The same reaction in each source database:
- VMH SDPTA: 2-Oxoglutarate + N-Succinyl-LL-2,6-diaminoheptanedioate => L-glutamate + N-Succinyl-2-L-amino-6-oxoheptanedioate
